EC 1.6.2.4: NADPH--hemoprotein reductase

Other names: aldehyde reductase (NADPH-dependent); CPR; cytochrome c reductase (reduced nicotinamide adenine dinucleotide phosphate, NADPH, NADPH-dependent); cytochrome P450 reductase; dihydroxynicotinamide adenine dinucleotide phosphate-cytochrome c reductase; FAD-cytochrome c reductase; ferrihemoprotein P-450 reductase; NADP--cytochrome c reductase; NADP--cytochrome reductase; NADPH:ferrihemoprotein oxidoreductase; NADPH:P450 reductase; NADPH--cytochrome c oxidoreductase; NADPH--cytochrome c reductase; NADPH--cytochrome P450 oxidoreductase; NADPH--cytochrome P450 reductase; NADPH-dependent cytochrome c reductase; NADPH--ferricytochrome c oxidoreductase; NADPH--ferrihemoprotein reductase; reduced nicotinamide adenine dinucleotide phosphate-cytochrome c reductase; reductase, cytochrome c (reduced nicotinamide adenine dinucleotide phosphate); TPNH2 cytochrome c reductase; TPNH-cytochrome c reductase
Class: Oxidoreductases (EC 1.-.-.-) > Acting on NADH or NADPH (EC 1.6.-.-) > With a heme protein as acceptor (EC 1.6.2.-)
Reaction catalysed:
- 2 oxidized [cytochrome P450] + NADPH = 2 reduced [cytochrome P450] + NADP(+) + H(+)
Rhea reactions: 2 oxidized [cytochrome P450] + NADPH = 2 reduced [cytochrome P450] + NADP(+) + H(+) (RHEA:24040); 2 Fe(III)-[cytochrome c] + NADPH = 2 Fe(II)-[cytochrome c] + NADP(+) + H(+) (RHEA:67656)
Comments:
- This enzyme catalyzes the transfer of electrons from NADPH, an obligatory two-electron donor, to microsomal P450 monooxygenases (e.g. EC 1.14.14.1) by stabilizing the one-electron reduced form of the flavin cofactors FAD and FMN.
- It also reduces cytochrome b5 and cytochrome c.
- The number n in the equation is 1 if the hemoprotein undergoes a 2-electron reduction, and is 2 if it undergoes a 1-electron reduction.
Cofactors recorded on its proteins: FAD (53), FMN (53), heme (18), heme b (2)
Pathways recorded on its proteins:
- Mycotoxin biosynthesis (2)
- Aromatic compound metabolism (1)

Swiss-Prot proteins (53 in 43 organisms):
- Alternaria alternata (Alternaria rot fungus) (Torula alternata): ALT2 (A0A3G9HRC2)
- Arabidopsis thaliana (Mouse-ear cress): ATR1 (Q9SB48), ATR2 (Q9SUM3)
- Artemisia annua (Sweet wormwood): CPR1 (A0A2U1LIM9), CPR2 (A0A2U1KZS6)
- Aspergillus fumigatus (strain ATCC MYA-4609 / CBS 101355 / FGSC A1100 / Af293) (Neosartorya fumigata): cprA (Q4WM67)
- Aspergillus kawachii (strain NBRC 4308) (White koji mold) (Aspergillus awamori var. kawachi): CYP505E5 (G7XMT1)
- Aspergillus nidulans (strain FGSC A4 / ATCC 38163 / CBS 112.46 / NRRL 194 / M139) (Emericella nidulans): cprA (Q5BFT5)
- Aspergillus niger: CYP505E5 (A0A100IM63), cprA (Q00141)
- Aspergillus niger (strain ATCC MYA-4892 / CBS 513.88 / FGSC A1513): CYP505E1 (A2QLV1), cprA (A2QS05)
- Aspergillus oryzae (strain 3.042) (Yellow koji mold): CYP505C3 (I7ZK32)
- Aspergillus oryzae (strain ATCC 42149 / RIB 40) (Yellow koji mold): CYP505A3 (Q2UNA2), cprA (Q2UHA7)
- Aspergillus terreus (strain NIH 2624 / FGSC A1156): CYP505E3 (Q0D1W9), cprA (Q0CMM0)
- Bacillus cereus (strain ATCC 14579 / DSM 31 / CCUG 7414 / JCM 2152 / NBRC 15305 / NCIMB 9373 / NCTC 2599 / NRRL B-3711): CYP102A5 (Q81BF4)
- Bacillus subtilis (strain 168): cypB (O08336), cypD (O08394)
- Bos taurus (Bovine): POR (Q3SYT8)
- Candida maltosa (Yeast): NCP1 (P50126)
- Candida tropicalis (Yeast): NCP1 (P37201)
- Catharanthus roseus (Madagascar periwinkle) (Vinca rosea): CPR (Q05001)
- Cavia porcellus (Guinea pig): Por (P37039)
- Dictyostelium discoideum (Social amoeba): redB (Q55CT1)
- Drosophila melanogaster (Fruit fly): Cpr (Q27597)
- Exserohilum turcicum (strain 28A) (Northern leaf blight fungus) (Setosphaeria turcica): CYP505U2 (R0IGL9)
- Fusarium oxysporum (Fusarium vascular wilt): CYP505 (Q9Y8G7)
- Gibberella moniliformis (strain M3125 / FGSC 7600) (Maize ear and stalk rot fungus) (Fusarium verticillioides): FUM6 (Q9HGE0)
- Homo sapiens (Human): POR (P16435)
- Hypocrea virens (strain Gv29-8 / FGSC 10586) (Gliocladium virens) (Trichoderma virens): CYP505P1 (G9MLG2)
- Mus musculus (Mouse): Por (P37040)
- Musca domestica (House fly): Q07994
- Oidiodendron maius (strain Zn): CYP505AG1 (A0A0C3HJL3)
- Oryctolagus cuniculus (Rabbit): POR (P00389)
- Oryza sativa subsp. japonica (Rice): CPR1 (Q7X7K8), CPR2 (Q0J705), CPR3 (Q653S9)
- Penicillium camemberti (strain FM 013): CYP505E4 (A0A0G4P2K0)
- Penicillium expansum (Blue mold rot fungus): CYP505E4 (A0A0A2J1Z6)
- Penicillium freii: CYP505E4 (A0A101MN42)
- Phanerodontia chrysosporium (White-rot fungus) (Sporotrichum pruinosum): CYP505D6 (G5EJN7), CPR (Q9HDG2)
- Piper nigrum (Black pepper): CPR (A0A7T9QPQ1)
- Priestia megaterium (strain ATCC 14581 / DSM 32 / CCUG 1817 / JCM 2506 / NBRC 15308 / NCIMB 9376 / NCTC 10342 / NRRL B-14308 / VKM B-512 / Ford 19) (Bacillus megaterium): cyp102A1 (P14779)
- Rattus norvegicus (Rat): Por (P00388)
- Saccharomyces cerevisiae (strain ATCC 204508 / S288c) (Baker's yeast): NCP1 (P16603)
- Salmo trutta (Brown trout): por (P19618)
- Schizosaccharomyces pombe (strain 972 / ATCC 24843) (Fission yeast): ccr1 (P36587)
- Sorghum bicolor (Sorghum) (Sorghum vulgare): CPR (C5YJG8)
- Sus scrofa (Pig): POR (P04175)
- Vigna radiata var. radiata (Mung bean) (Phaseolus aureus): P37116
